Caption: Functions of the pnbA, Aacl and mevalonate pathway genes introduced into E. coli and the relevant upstream metabolic pathway from glucose and ethyl acetoacetate (EAA) to farnesyl diphosphate (FPP). Gene names are written only for genes introduced into E. coli. hmgs, HMG-CoA synthase; hmgr, HMG-CoA reductase.
Paper: Pathway engineering for high-yield production of lutein in Escherichia coli. Miho Takemura, et al. Synth Biol (Oxf). 2021;6(1):ysab012. PMC8546607, F7
Pathway figure: Pathway engineering for high-yield production of lutein in Escherichia coli
